A mathematical model


Rules and equations
- (variable not named in the file) = (i_dc + i_noise - gna * minf(V) * (V - Vna) - gk * w * (V - VK) - gshunt * (V - Vshunt) - gM * zM * (v - vk) - gAHP * zAHP * (v - vk)) / c
- (variable not named in the file) = phi_w * (winf(V) - w) / tauw(V)
- (variable not named in the file) = (zinfAHP(v) - zAHP) / tauzAHP
- (variable not named in the file) = (zinfM(v) - zM) / tauzM
- (variable not named in the file) = (-1) / tau_inoise * (i_noise - i_avg) + sigma * nz
- (variable not named in the file) = 0.5 * (1 + tanh((V - beta_m) / gamma_m))
- (variable not named in the file) = 0.5 * (1 + tanh((V - beta_w) / gamma_w))
- (variable not named in the file) = 1 / cosh((V - beta_w) / (2 * gamma_w))
- (variable not named in the file) = 1 / (1 + exp((betazM - V) / gammazM))
- (variable not named in the file) = 1 / (1 + exp((betazAHP - V) / gammazAHP))

Functions
- max(x, y) = {x if x > y; otherwise y}
- min(x, y) = {x if x < y; otherwise y}
- heav(x) = {0 if x < 0; 1 if x > 0}

Parameters
c = 2; i_dc = 0; nz = 0; sigma = 0; tau_inoise = 5; i_avg = 0; V = -70; w = 2.5e-05; zAHP = 0; zM = 0; beta_m = -1.2; gamma_m = 18
gna = 20; vna = 50; beta_w = -9; gamma_w = 10; gk = 20; vk = -100; phi_w = 0.25; gshunt = 2; vshunt = -70; tauzM = 200; betazM = -30; gammazM = 5
gM = 2; tauzAHP = 200; betazAHP = 0; gammazAHP = 5; gAHP = 1

This is ML(noNainactivation).ode (SBML model, repository matthiaskoenig/sbmlutils).



XPP model
This model was converted from XPP ode format to SBML using sbmlutils-0.1.5a6.
# Modified Morris-Lecar model # based on model used in Prescott et al. Pyramidal neurons switch from integrators in vitro to resonators under in vivo-like conditions. J. Neurophysiol. 2008 # this version of the model does not include cumulative sodium channel inactivation controlled by h (see notes in code)
dV/dt = (i_dc+i_noise-gna*minf(V)*(V-Vna)-gk*w*(V-VK)-gshunt*(V-Vshunt)-gM*zM*(v-vk)-gAHP*zAHP*(v-vk))/c # dv/dt = (i_dc+i_noise-gna*h*minf(V)*(V-Vna)-gk*w*(V-VK)-gshunt*(V-Vshunt)-gM*zM*(v-vk)-gAHP*zAHP*(v-vk))/c
dw/dt = phi_w*(winf(V)-w)/tauw(V) dzAHP/dt = (zinfAHP(v)-zAHP)/tauzAHP dzM/dt = (zinfM(v)-zM)/tauzM param c=2
# HERE IS EVERYTHING YOU NEED TO KNOW ABOUT THE STIMULuS
# DC OFFSET # this is controlled by i_dc param i_dc=0
# NOISE # This is modeled as an Ornstein-Uhlenbeck process, gives new noise on each trial # Here is the Wiener variable wiener nz # With scale=0 you get no noise # effects of changing dt are automatically controlled for in XPP # However, variance of i_noise also depends on tau_inoise (variance = sigma^2*tau/2) # Therefore, if you want to keep the same variance, you must manually change sigma_inoise if you change tau_inoise di_noise/dt=-1/tau_inoise*(i_noise-i_avg)+sigma*nz param sigma=0, tau_inoise=5, i_avg=0 # increase sigma to include noise; sigma=0.1 in paper
## frozen noise can be repeated on multiple trials by saving i_noise to a .tab file and playing it back ## see xpp documentation about tables
# HERE IS EVERYTHING YOU NEED TO KNOW ABOUT INTRINSIC CURRENTS # Initial conditions V(0)=-70 w(0)=0.000025 zAHP(0)=0 zM(0)=0 # if you want to make sure initial conditions are at steady state # run trial with no stim, then select "initial conditions/last" from main menu... this will start you at the conditions at the end of your previous trial
# FAST INWARD CURRENT (INa or activation variable) # This is assumed to activate instantaneously with changes in voltage # voltage-dependent activation curve is described by m minf(V)=.5*(1+tanh((V-beta_m)/gamma_m)) # maximal conductance and reversal potential param beta_m=-1.2, gamma_m=18 param gna=20, vna=50 # to implement sodium channel inactivation at steady state, simply reduce gna # to implement sodium channel inactivation dynamically, comment out line 3 and uncomment line 4, and uncomment the following four lines # dh/dt = (hinf(v)-h)/tau_h # hinf(v)=1-alpha_h/(1+exp((beta_h-v)/gamma_h)) # param tau_h=1000,alpha_h=0.67,beta_h=-40,gamma_h=8 # h(0)=1 # Following parameters should also be changed (see Fig. 9 in paper): gna=24, gk=30, gamma_w=8, betazM=-29, gammazM=2, tauzM=400, gM=2
# DELAYED RECTIFIER CURRENT (IKdr or recovery variable) # this current activates more slowly than INa, but is still faster than Isub or Iadapt (not included here) # In this code, activation of IKdr is controlled by w (equivalent to y in 3D model) winf(V)=.5*(1+tanh((V-beta_w)/gamma_w)) tauw(V)=1/cosh((V-beta_w)/(2*gamma_w)) # in the 2D model, varying beta_w shifts the w activation curve (w=y here) and can convert the neuron between class 1, 2, and 3 param beta_w=-9, gamma_w=10 # maximal conductance and reversal potential param gk=20, vk=-100, phi_w=0.25
# SHUNT CURRENT (Ishunt) # just a passive leak conductance # gshunt = 2 for low conductance. Increase to 4 for high conductance, i.e. shunting param gshunt=2, vshunt=-70
# ADAPTATION # This actually comprises two current, voltage-activated M-type current and calcium-activated AHP current # The latter is not modelled as calcium-dependent, but with betayAHP = 0, this current is only activated during spikes... roughtly the same conditions under which calcium influx occurs to activate this current # Because IAHP does not activate at subthreshold voltages, it does not influence subthreshold voltage dynamics. # Focus on inserting or removing M current by adjusting gM param tauzM=200 # latter in the paper, tauzM was changed to 400 to get theta-frequency oscillations zinfM(v)=1/(1+exp((betazM-V)/gammazM)) param betazM=-30,gammazM=5 param gM=2
param tauzAHP=200 zinfAHP(v)=1/(1+exp((betazAHP-V)/gammazAHP)) param betazAHP=0,gammazAHP=5 param gAHP=1
# following parameters control duration of simulation and axes of default plot @ total=100000,dt=.1,xlo=-100,xhi=60,ylo=-.125,yhi=.6,xp=v,yp=w @ meth=euler @ MAXSTOR=1000000
done
This file has been produced by sbmlutils.
Copyright © 2017 Matthias Koenig
Redistribution and use of any part of this model, with or without modification, are permitted provided that the following conditions are met:
Redistributions of this SBML file must retain the above copyright notice, this list of conditions and the following disclaimer.
Redistributions in a different form must reproduce the above copyright notice, this list of conditions and the following disclaimer in the documentation and/or other materials provided with the distribution.